Pathway figure: Comparison of gene expression profiles between human erythroid cells derived from fetal liver and adult peripheral blood
Paper: Comparison of gene expression profiles between human erythroid cells derived from fetal liver and adult peripheral blood. Amornrat Tangprasittipap, et al. PeerJ. 2018;6:e5527. PMC6120446, F7
Possible Homo sapiens genes, matched automatically to the figure's text: BCR, CD19, CLU, PTEN, BAD, ME1, MAFK, SYK, MYCL, MYB

Caption: The KEGG pathway diagram () shows the mapping of fetal liver (FL) up-regulated and adult peripheral blood (AB) up-regulated genes from data generated in this study to the ‘PI3K-Akt signaling’ pathway. The differentially expressed genes are heat map color-coded from red (FL-up) to green (AB-up). Genes marked by yellow stars are also significant by meta-analysis of data generated in this study combined with that from the study.
